Causal activity model. Organism: Danio rerio.

1. activity of pnhd [mutant phenotype: PMID 32064309]
   input: admp [PMID 32064309]
   is causally upstream of or within dorsal/ventral pattern formation [genetic interaction: PMID 32064309]
2. activity of admp [mutant phenotype: PMID 32064309]
   input: pnhd [PMID 32064309]
   is causally upstream of or within dorsal/ventral pattern formation [genetic interaction: PMID 32064309]
3. activity of admp [mutant phenotype: PMID 32064309]
   is causally upstream of or within dorsal/ventral pattern formation [mutant phenotype: PMID 32064309]
4. activity of pnhd [mutant phenotype: PMID 32064309]
   is causally upstream of or within dorsal/ventral pattern formation [mutant phenotype: PMID 32064309]
5. activity of bmp2b [genetic interaction: PMID 32064309]
   is causally upstream of or within dorsal/ventral pattern formation [mutant phenotype: PMID 32064309]
6. transcription cis-regulatory region binding, enabled by smad1 [direct assay: PMID 32064309]
   part of: regulation of DNA-templated transcription (input pnhd) [PMID 32064309]
7. transcription cis-regulatory region binding, enabled by smad1 [direct assay: PMID 32064309]
   part of: regulation of DNA-templated transcription (input admp) [PMID 32064309]

Gene products: admp, bmp2b, pnhd, smad1

Model: enabled by pnhd Drer